RHEA:37483: 1-dodecanoyl-sn-glycero-3-phosphocholine + (5Z,8Z,11Z,14Z)-eicosatetraenoyl-CoA = 1-dodecanoyl-2-(5Z,8Z,11Z,14Z)-eicosatetraenoyl-sn-glycero-3-phosphocholine + CoA

Left side:
- 1-dodecanoyl-sn-glycero-3-phosphocholine [1-lauroyl-sn-glycero-3-phosphocholine]: CHEBI:74966; formula C20H42NO7P, charge 0; SMILES CCCCCCCCCCCC(=O)OC[C@@H](O)COP(=O)([O-])OCC[N+](C)(C)C
- (5Z,8Z,11Z,14Z)-eicosatetraenoyl-CoA [arachidonoyl-CoA(4−)]: CHEBI:57368; formula C41H62N7O17P3S, charge -4; SMILES CCCCC/C=C\C/C=C\C/C=C\C/C=C\CCCC(=O)SCCNC(=O)CCNC(=O)[C@H](O)C(C)(C)COP(=O)([O-])OP(=O)([O-])OC[C@H]1O[C@@H](n2cnc3c(N)ncnc32)[C@H](O)[C@@H]1OP(=O)([O-])[O-]
Right side:
- 1-dodecanoyl-2-(5Z,8Z,11Z,14Z)-eicosatetraenoyl-sn-glycero-3-phosphocholine [1-lauroyl-2-arachidonoyl-sn-glycero-3-phosphocholine]: CHEBI:74967; formula C40H72NO8P, charge 0; SMILES CCCCC/C=C\C/C=C\C/C=C\C/C=C\CCCC(=O)O[C@H](COC(=O)CCCCCCCCCCC)COP(=O)([O-])OCC[N+](C)(C)C
- CoA [coenzyme A(4−)]: CHEBI:57287; formula C21H32N7O16P3S, charge -4; SMILES CC(C)(COP(=O)([O-])OP(=O)([O-])OC[C@H]1O[C@@H](n2cnc3c(N)ncnc32)[C@H](O)[C@@H]1OP(=O)([O-])[O-])[C@@H](O)C(=O)NCCC(=O)NCCS
Reaction SMILES (left to right): CCCCCCCCCCCC(=O)OC[C@@H](O)COP(=O)([O-])OCC[N+](C)(C)C.CCCCC/C=C\C/C=C\C/C=C\C/C=C\CCCC(=O)SCCNC(=O)CCNC(=O)[C@H](O)C(C)(C)COP(=O)([O-])OP(=O)([O-])OC[C@H]1O[C@@H](N2C=NC3=C2N=CN=C3N)[C@H](O)[C@@H]1OP(=O)([O-])[O-]>>[H][C@@](COC(=O)CCCCCCCCCCC)(COP(=O)([O-])OCC[N+](C)(C)C)OC(=O)CCC/C=C\C/C=C\C/C=C\C/C=C\CCCCC.CC(C)(COP(=O)([O-])OP(=O)([O-])OC[C@H]1O[C@@H](N2C=NC3=C2N=CN=C3N)[C@H](O)[C@@H]1OP(=O)([O-])[O-])[C@@H](O)C(=O)NCCC(=O)NCCS
Status: approved, chemically balanced.
Gene Ontology function: GO:0047184 1-acylglycerophosphocholine O-acyltransferase activity
Specific form of: a 1-acyl-sn-glycero-3-phosphocholine + (5Z,8Z,11Z,14Z)-eicosatetraenoyl-CoA = 1-acyl-2-(5Z,8Z,11Z,14Z-eicosatetraenoyl)-sn-glycero-3-phosphocholine + CoA (RHEA:37559)

Enzymes curated in Swiss-Prot (4 proteins, 4 organisms):
- Mus musculus (Mouse): Lpcat3, Lysophospholipid acyltransferase 5 (Q91V01; physiological direction left-to-right; experimental; PMID:18287005)
- Bos taurus (Bovine): LPCAT3, Lysophospholipid acyltransferase 5 (Q3SZL3; physiological direction left-to-right; by similarity)
- Homo sapiens (Human): LPCAT3, Lysophospholipid acyltransferase 5 (Q6P1A2; physiological direction left-to-right; by similarity)
- Rattus norvegicus (Rat): Lpcat3, Lysophospholipid acyltransferase 5 (Q5FVN0; physiological direction left-to-right; by similarity)

Literature: PMID:18287005
